FLNC (filamin C, gamma)
Signalling relations curated in SPIKE. Organism: Homo sapiens.

- Interacts with: WIPI2 (IP) [PMID 20562859]; HGS (IP) [PMID 16713569]; SMURF2 (Y2H) [PMID 18157088]; MYOZ1 (Y2H) [PMID 10984498]; ABL1 [PMID 17474147]; WNK1 (Y2H) [PMID 20936779]; DRAP1 (IP) [PMID 16713569]; PIK3R1 [PMID 17474147]; PLCG1 [PMID 17474147]; ADRA1D (Y2H) [PMID 17145710]; ADRA1B (Y2H) [PMID 17145710]; SLK [PMID 17474147]; FYN [PMID 17474147]; TNFAIP8 (Y2H) [PMID 17145710, 17353931]; GRB2 [PMID 17474147]; ADRA1A (Y2H) [PMID 15525470, 17145710]; TRIM63 (Y2H) [PMID 18157088]; CRK [PMID 17474147]; NPHP1 (IP) [PMID 16713569]; AHSA1 [PMID 17474147]; NCK1 [PMID 17474147]; MYOT (Y2H) [PMID 11038172, 17145710]; MTTP [PMID 17474147]; SGCD (Y2H) [PMID 10629222]; SGCG (Y2H) [PMID 10629222]